choline-O-sulfate degradation

3 reactions in ModelSEED biochemistry, ordered through shared intermediates.

1. Choline sulfate sulfohydrolase (rxn00756): H2O + Choline sulfate <=> Sulfate + H+ + Choline. EC 3.1.6.6
2. choline:(acceptor) 1-oxidoreductase (rxn19288): Choline + Acceptor <=> Betaine aldehyde + Donor-H2. EC 1.1.99.1
3. p-cumic alcohol:NAD+ oxidoreductase (rxn01867): H2O + NAD + Betaine aldehyde => NADH + 2 H+ + BET. EC 1.2.1.8; dG'0 -8.2 +/- 0.4 kcal/mol (eQuilibrator)

Classes: Choline Degradation; Amine and Polyamine Degradation; Degradation/Utilization/Assimilation

Contains: choline degradation I; glycine betaine biosynthesis I (Gram-negative bacteria)